pyrazolanthrone
Canis lupus familiaris, Comparative Toxicogenomics Database, MeSH C432165

Interactions in context:
- pyrazolanthrone inhibits the reaction [Hydrogen Peroxide results in increased expression of CLDN4 protein] (PMID 23816505)
- pyrazolanthrone inhibits the reaction [Sodium Chloride results in increased expression of CLDN4 protein] (PMID 23816505)
- pyrazolanthrone inhibits the reaction [Sodium Chloride promotes the reaction [SP1 protein binds to JUN protein]] (PMID 23816505)
- pyrazolanthrone inhibits the reaction [Hydrogen Peroxide results in increased phosphorylation of MAPK8 protein] (PMID 23816505)
- pyrazolanthrone inhibits the reaction [Sodium Chloride results in increased phosphorylation of MAPK8 protein] (PMID 23816505)
- pyrazolanthrone inhibits the reaction [Hydrogen Peroxide results in increased phosphorylation of MAPK9 protein] (PMID 23816505)
- pyrazolanthrone inhibits the reaction [Sodium Chloride results in increased phosphorylation of MAPK9 protein] (PMID 23816505)
- pyrazolanthrone inhibits the reaction [Sodium Chloride results in increased expression of SP1 protein] (PMID 23816505)
